Pathway figure: Not Just a Bystander: The Emerging Role of Astrocytes and Research Tools in Studying Cognitive Dysfunctions in Schizophrenia
Paper: Not Just a Bystander: The Emerging Role of Astrocytes and Research Tools in Studying Cognitive Dysfunctions in Schizophrenia. Chia-Yuan Chang, et al. Int J Mol Sci. 2021 May;22(10):5343. PMC8160762, F1

Caption: Schematic depiction of the cellular constituents of the blood–brain barrier (BBB) and a model of glutamate trisynapses with presynapses, postsynapses, and astrocytes. (A) The BBB is formed by capillary endothelial cells and pericytes and surrounded by astrocytes. The complex tight junctions of endothelial cells and astrocytes contribute to severely restricted penetration and protect against circulating toxins or pathogens in the brain. (B) In glutamatergic trisynapses, glutamate is released from glutamatergic presynaptic neurons and binds to the GluN2 subunit of NMDARs postsynaptically. Meanwhile, the GluN1 subunit of the NMDARs is occupied by D-serine or glycine, which is released from astrocytes as coagonists to activate NMDARs. The activation of NMDAR removes Mg2+ and opens the ion channel. In astrocytes, glucose is converted to L-serine via the glycolysis pathway with 3-phosphoglycerate dehydrogenase (PHGDH), and then serine racemase (SR) converts L-serine to D-serine, which is released into the synaptic cleft. D-Serine is also metabolized by D-amino acid oxidase (DAO) to hydroxypyruvate in astrocytes. In addition, astrocytes also participate in the glutamate–glutamine cycle. Glutamate is taken up by astrocytes and readily converted into glutamine by glutamine synthetase (GS). In return, glutamine is released into the extracellular space and taken into presynaptic terminals. Astrocytic adenosine A2A receptors regulate excitatory amino acid transporter expressions and glutamate uptake.
